Organism: Saccharomyces cerevisiae S288C
EC: 2.5.1.6

## Function
Catalyzes the formation of S-adenosylmethionine from methionine and ATP.

## Reactions catalysed
L-Methionine + Water + Adenosine triphosphate => Phosphate + Pyrophosphate + S-Adenosylmethionine

Enzyme or complex: S-adenosylmethionine synthase 1 (SAM1, UniProt P10659)